Pathway: molybdopterin biosynthesis
Organism: Aliarcobacter butzleri (strain RM4018) (Arcobacter butzleri)

Class: Cofactor biosynthesis

Member: GTP 3',8-cyclase, gene moaA (Abu_0369), UniProt A8ERS0, EC 4.1.99.22
  GTP + AH2 + S-adenosyl-L-methionine = (8S)-3',8-cyclo-7,8-dihydroguanosine 5'-triphosphate + 5'-deoxyadenosine + L-methionine + A + H(+) [RHEA:49576]
  Cofactors: [4Fe-4S] cluster
  Evidence for the pathway: by sequence model
Member: Cyclic pyranopterin monophosphate synthase, gene moaC (Abu_2266), UniProt A8EX06, EC 4.6.1.17
  (8S)-3',8-cyclo-7,8-dihydroguanosine 5'-triphosphate = cyclic pyranopterin phosphate + diphosphate [RHEA:49580]
  Evidence for the pathway: by sequence model
